2-thiomalic acid
Homo sapiens, Comparative Toxicogenomics Database, MeSH C046062

2-thiomalic acid results in decreased activity of protein:
- GPX1 (PMID 21892612)

Effects on cell and tissue processes:
- [2-thiomalic acid co-treated with Arsenic Trioxide] results in increased apoptotic process, in Bone Marrow, Cell Line, Tumor (PMID 10477740)
- [2-thiomalic acid co-treated with Arsenic Trioxide] results in increased apoptotic process, in HL-60 Cells (PMID 10477740)
- [2-thiomalic acid co-treated with Arsenic Trioxide] results in increased apoptotic process, in U937 Cells (PMID 10477740)
